Vardenafil Dihydrochloride
Rattus norvegicus, Comparative Toxicogenomics Database, MeSH D000069058

Interactions in context:
- Vardenafil Dihydrochloride inhibits the reaction [Epinephrine results in increased expression of CASP3 protein] (PMID 29233027)

Effects on cell and tissue processes:
- Vardenafil Dihydrochloride inhibits the reaction [[Epinephrine affects glutathione metabolic process] which results in decreased abundance of Glutathione], in Serum (PMID 29233027)
- Vardenafil Dihydrochloride inhibits the reaction [Epinephrine results in increased inflammatory response], in Heart (PMID 29233027)
- Vardenafil Dihydrochloride inhibits the reaction [[Epinephrine affects lipid catabolic process] which results in increased abundance of Malondialdehyde], in Serum (PMID 29233027)
- [Vardenafil Dihydrochloride co-treated with Rolipram] results in increased memory (PMID 25896769)
- Vardenafil Dihydrochloride inhibits the reaction [Epinephrine results in increased necrotic cell death], in Heart (PMID 29233027)
- Vardenafil Dihydrochloride inhibits the reaction [[Epinephrine affects nitric oxide metabolic process] which results in increased abundance of Nitric Oxide], in Serum (PMID 29233027)
- Vardenafil Dihydrochloride inhibits the reaction [Epinephrine affects regulation of heart rate], in Heart (PMID 29233027)
- Vardenafil Dihydrochloride inhibits the reaction [Phenylephrine results in increased vasoconstriction], in Pulmonary Artery (PMID 16368379)
- Vardenafil Dihydrochloride results in increased vasodilation, in Pulmonary Artery (PMID 16368379)
